EC 1.1.3.10: pyranose oxidase (BRENDA) (part 1 of 10)
Reaction: D-glucose + O2 = 2-dehydro-D-glucose + H2O2
Class: Oxidoreductases > Acting on the CH-OH group of donors > With oxygen as acceptor
Synonyms: C-2 specific pyranose-2-oxidase, carbohydrate oxidase, glucose 2-oxidase, glucose-2-oxidase, P2O, P2Ox, POX, PROD, PyOx, pyranose 2-Oxidase, pyranose oxidase, pyranose-2-oxidase, pyranose/oxygen 2-oxidoreductase, pyranose: oxygen 2-oxidoreductase, pyranose:oxygen 2-oxidoreductase, pyranose:oxygen-2-oxidoreductase, TmP2Ox

Protein:
- Auricularia polytricha, Gloeophyllum sepiarium, Irpex lacteus, Polyporus obtusus, Trametes cinnabarinus, Trametes versicolor, Phanerodontia chrysosporium, Mucidula mucida, Lenzites styracinus, Trametes hirsuta, Phlebiopsis gigantea, Aspergillus parasiticus, Aspergillus sp., Corticium caeruleum, Mazzaella flaccida, Phanerochaete gigantea, Pleurotus ostreatus, Saxidomus giganteus, Todus multicolor, Trametes ochracea, Tricholoma matsutake, Trametes ochracea MB 49, Gloeophyllum trabeum, Coriolus sp., Polyporus obtusus AU124PD, Aspergillus nidulans, Aspergillus oryzae, Irpex lacteus dft-1, Pseudarthrobacter siccitolerans, Pseudarthrobacter siccitolerans 4J27 [Izumi 1990b, Volc 1988, Eriksson 1986, Taguchi 1985, Machida 1984, Janssen 1975, Ruelius 1968, Janssen 1968, Shaked Z.; Wolfe 1988, Danneel 1993, Artolozaga 1997, Giffhorn 2000, Schaefer 1996, Leitner 2001, Halada 2003, Takakura 2003, Hallberg 2004, Costa-Ferreira 2003, Bannwarth 2006, Sukyai 2008, Rungsrisuriyachai 2009, Prongjit 2009, Van Hecke 2009, Dietrich 2009, Spadiut 2009c]
- further papers [Pazarlioglu 2009, Karmali 2010, Sucharitakul 2010, Odaci 2010, Pitsawong 2010, Koths 1992, Pisanelli 2012, Prongjit 2013, Wongnate 2011, Wongnate 2013, Taniguchi 2012, Kim 2017a, Noorbatcha 2014, Brugger 2016, Halada 2016, Ai 2014, Mendesa 2016, Kim 2017b]
- unidentified; Basidiomycota [Izumi 1990a, Izumi 1990b, Machida 1984, Giffhorn 2000]
- A0A2P1MAF4; Trametes sp. [Li 2018]
- p2o (Q7ZA32); Trametes ochracea, Trametes ochracea MB49 [Maresova 2007, Spadiut 2009a, Salaheddin 2009, Spadiut 2009b, Spadiut 2010b, Decamps 2012, Tan 2011, Decamps 2014, Decamps 2013, Lugsanangarm 2015, Brugger 2014, Tan 2014, Abrera 2020]
- p2o (Q7ZA32) (Tramentes ochraceae); Trametes ochracea [Kujawa 2006]
- p2o (Q7ZA32) (synonym Trametes ochracea); Trametes ochracea [Spadiut 2010a, Tan 2010]
- p2o (Q7ZA32) (wild-type, recombinant protein and commercial preparation); Trametes ochracea [Tasca 2007]
- p2ox (Q5G234); Trametes pubescens [Maresova 2007]
- p2ox (Q6QWR1); Phanerodontia chrysosporium, Phanerodontia chrysosporium K-3 [Pisanelli 2009, Hassan 2013, Volc 1996, Olsson 1991]
- p2ox (Q6QWR1) (BKM-F-1767); Phanerodontia chrysosporium, Phanerodontia chrysosporium BKM-F-1767 [de Koker 2004]
- p2ox (Q6UG02); Phlebiopsis gigantea [Bastian 2005]
- p2ox (Q75ZP8); Lyophyllum shimeji [Salaheddin 2010]
- p2ox (Q8J136); Peniophora sp. [Bannwarth 2004, Bannwarth 2006]

Reaction and mechanism:
- D-glucose + O2 = 2-dehydro-D-glucose + H2O2 (highly regioselective mechanism, overview. The different conformations of the 454FSY456 gating segment in the semiopen and closed states induce backbone and side-chain movements of Thr169 and Asp452 that add further differential stabilization to the individual states); Trametes ochracea [Tan 2011]
- D-glucose + O2 = 2-dehydro-D-glucose + H2O2 (investigation of the reaction mechanism by determining the rate constants); Trametes ochracea [Prongjit 2009]
- D-glucose + O2 = 2-dehydro-D-glucose + H2O2 (ping pong bi bi reaction mechanism, sugar oxidation and flavin reduction activation and mechanism, regiospecificity and selectivity of sugar oxidation, overview. The 2-oxo-sugar product is released prior to the oxygen reaction, overview. The enzyme shows a hydride transfer mechanism in which there is stepwise formation of D-glucose alkoxide prior to the hydride transfer, and a C4a-hydroperoxyflavin as an intermediate during the oxidative half-reaction, the C4a-hydroperoxyflavin merely eliminates H2O2 to generate oxidized FAD. The breakage of the flavin N (5)-H bond controls the overall process of H2O2 elimination from C4a-hydroperoxyflavin); Trametes ochracea [Wongnate 2013]
- D-glucose + O2 = 2-dehydro-D-glucose + H2O2 (ping pong bi bi reaction mechanism, the catalytic reaction of P2O can be divided into a reductive half-reaction in which two electrons are transferred as a hydride equivalent from a sugar substrate to a flavin to generate reduced FAD and a 2-oxo-sugar, and an oxidative half-reaction in which two electrons are transferred from the reduced flavin to oxygen to form hydrogen peroxide, formation of C(4a)-hydroperoxyflavin was observed during enzyme turnovers, overview); Trametes ochracea [Wongnate 2011]
- D-glucose + O2 = 2-dehydro-D-glucose + H2O2 (ping-pong reaction mechanism, but change in the enzyme kinetic mechanism from a ping-pong type mechanism at pH values below 7.0 to a ternary complex type mechanism at pH values above 7.0. The switching of reaction mechanism from the ping-pong to the ternary complex type may be resulting from the change of structural dynamics of the substrate loop in the T169A mutant or at higher pH values, overview); Trametes ochracea [Prongjit 2013]
- D-glucose + O2 = 2-dehydro-D-glucose + H2O2 (the enzyme shows a ping pong bi bi mechanism, a specialised bi bi mechanism in which substrate binding and release of products are ordered and the enzyme shuttles between a free and a substrate-modified intermediate conformation); Trametes ochracea [Decamps 2012]

Natural substrates and products:
- evidence that the enzyme has a role in lignocellulose degradation; Phanerodontia chrysosporium, Phanerodontia chrysosporium BKM-F-1767 [de Koker 2004]
- pyranose 2-oxidase from Trametes multicolor is a flavoenzyme that catalyzes the oxidation of D-glucose and other aldopyranose sugars at the C2 position by using O2 as an electron acceptor to form the corresponding 2-oxo-sugars and H2O2; Trametes ochracea [Prongjit 2013]
- alpha-D-glucose + O2 -> 2-dehydro-D-glucose + H2O2; Coriolus sp. [Odaci 2010]
- D-galactose + O2 -> 2-dehydro-D-galactose + H2O2 (mutants T169S, T169N, and T169G); Trametes ochracea [Wongnate 2013]
- D-glucose + O2 -> 2-dehydro-D-glucose + H2O2; Trametes ochracea, Aspergillus nidulans, Aspergillus oryzae, Trametes ochracea MB49, Coriolus sp., Phanerodontia chrysosporium, Phanerodontia chrysosporium K-3, Pseudarthrobacter siccitolerans, Pseudarthrobacter siccitolerans 4J27 [Tan 2010, Pisanelli 2012, Prongjit 2013, Wongnate 2011, Wongnate 2013, Decamps 2012, Taniguchi 2012, Kim 2017a, Hassan 2013, Decamps 2014, Decamps 2013, Lugsanangarm 2015, Brugger 2016, Halada 2016, Brugger 2014, Tan 2014, Mendesa 2016]
- D-glucose + O2 -> 2-dehydro-D-glucose + H2O2 (highly regioselective mechanism); Trametes ochracea [Tan 2011]
- D-glucose + O2 -> 2-dehydro-D-glucose + H2O2 (preferred substrate); Irpex lacteus, Irpex lacteus dft-1 [Ai 2014]
- D-glucose + O2 -> D-arabino-2-hexosulose + H2O2 (the enzyme is produced during glucose starvation); Phanerodontia chrysosporium [Eriksson 1986]
- D-xylose + O2 -> D-xylosone + H2O2; Coriolus sp. [Odaci 2010]
- L-sorbose + O2 -> 5-dehydro-D-fructose + H2O2; Coriolus sp. [Odaci 2010]

Substrates and products:
- at 10 mM concentration, glucose is the best substrate, but xylose, sorbose, and D-glucono-1,5-lactone have more than half of its activity; Phanerodontia chrysosporium, Phanerodontia chrysosporium K-3 [Olsson 1991]
- ferulic acid oxidation in a model system and of thiol oxidation in a wheat flour extract, overview. L-arabinose is a poor substrate. Dehydroascorbic acid does not act as electron acceptor; Trametes ochracea, Trametes ochracea MB49 [Decamps 2012]
- most of the catalytic dehydrogenation of substrates by flavoprotein oxidases in the GMC class is initiated by the removal of a hydroxyl proton followed by the transfer of a hydride moiety. Pyranose 2-oxidase catalyzes the oxidation of several aldopyranoses by molecular oxygen at the C2 position to yield the corresponding 2-keto-aldoses and hydrogen peroxide; Trametes ochracea [Wongnate 2011]
- no activity in the presence of D-mannose, D-fructose, maltose, trehalose, lactose and D-melibiose; Pseudarthrobacter siccitolerans, Pseudarthrobacter siccitolerans 4J27 [Mendesa 2016]
- no activity with D-arabinose; Irpex lacteus, Irpex lacteus dft-1 [Ai 2014]
- no activity with D-fructose, mannose and lactose as substrates. Peroxidase-coupled assay using [2,2'-azinobis(3-ethylbenzthiazolinesulfonic acid)] as the chromogen; Aspergillus oryzae [Pisanelli 2012]
- no activity with mannose and lactose as substrates. The enzyme catalyzes the two-electron reduction of 1,4-benzoquinone, several substituted benzoquinones and 2,6-dichloroindophenol. Some of these quinone electron acceptors are better substrates for pyranose oxidase than oxygen. Peroxidase-coupled assay using [2,2'-azinobis(3-ethylbenzthiazolinesulfonic acid)] as the chromogen; Aspergillus nidulans [Pisanelli 2012]
- the rate of bioconversion of D-glucose by glucose 2-oxidase in the presence of either nitrogen or supercritical CO2 at 110 bar is very low compared with the use of compressed air at the same pressure; Trametes versicolor [Karmali 2010]
- 1,5-anhydro-D-fructose + O2 -> 1,5-anhydro-3-keto-D-fructose + H2O2 (product: yield of 1,5-anhydro-3-keto-D-fructose: 33%); Phlebiopsis gigantea [Giffhorn 2000]
- 1,5-anhydro-D-glucitol + O2 -> 1,5-anhydro-D-fructose + H2O2 (8% relative activity to D-glucose; product: yield of 1,5-anhydro-D-fructose: 100%); Phanerochaete gigantea [Giffhorn 2000]
- 1,5-anhydro-D-glucitol + O2 -> ? (18.4% of the activity with D-glucose); Tricholoma matsutake [Takakura 2003]
- 1,5-anhydro-D-sorbitol + O2 -> ?; Trametes ochracea [Leitner 2001]
- 1,6-anhydro-D-glucose + O2 -> ?; Trametes ochracea [Leitner 2001]
- 1-beta-aurothioglucose + O2 -> ? (91% relative activity to D-glucose); Phanerodontia chrysosporium [Artolozaga 1997]
- 2,2'-azinobis(3-ethylbenzthiazolinesulfonic acid) + O2 -> ? + H2O2; Phanerodontia chrysosporium [Pisanelli 2009]
- 2,6-dichloroindophenol + O2 -> ? + H2O2; Phanerodontia chrysosporium [Pisanelli 2009]
- 2,6-dimethyl-1,4-benzoquinone + O2 -> ? + H2O2; Trametes ochracea, Phanerodontia chrysosporium [Leitner 2001, Pisanelli 2009]
- 2-chloro-1,4-benzoquinone + O2 -> ? + H2O2; Phanerodontia chrysosporium [Pisanelli 2009]
- 2-deoxy-2-fluoro-D-glucose + O2 -> 2-deoxy-3-dehydro-D-glucose + H2O2 (slow substrate); Trametes ochracea [Spadiut 2010a]
- 2-deoxy-D-galactose + O2 -> ? (selectivity of pyranose 2-oxidase-based biosensor system for different sugar substrates analyzed); Trametes ochracea [Tasca 2007]
- 2-deoxy-D-glucose + O2 -> 2-deoxy-3-keto-D-glucose + H2O2; Phanerodontia chrysosporium [Giffhorn 2000]
- 2-deoxy-D-glucose + O2 -> 2-deoxy-3-keto-D-glucose + H2O2 (1% relative activity to D-glucose; product: yield: 75%); Phanerochaete gigantea [Giffhorn 2000]
- 2-deoxy-D-glucose + O2 -> 2-deoxy-3-keto-D-glucose + H2O2 (18% relative activity to D-glucose); Phanerodontia chrysosporium [Volc 1988, Eriksson 1986]
- 2-deoxy-D-glucose + O2 -> 2-deoxy-3-keto-D-glucose + H2O2 (25% relative activity to D-glucose); Phanerodontia chrysosporium [Artolozaga 1997]
- 2-deoxy-D-glucose + O2 -> ? (selectivity of pyranose 2-oxidase-based biosensor system for different sugar substrates analyzed); Trametes ochracea [Tasca 2007]
- 2-deoxy-D-glucose + O2 <=> 2-deoxy-3-dehydro-D-glucose + H2O2; Phlebiopsis gigantea [Bastian 2005]
- 2-keto-D-glucose + O2 -> 2,3-diketo-D-glucose + H2O2; Trametes versicolor, Phanerodontia chrysosporium, Mucidula mucida [Giffhorn 2000]
- 2-methoxy-1,4-benzoquinone + O2 -> ? + H2O2; Phanerodontia chrysosporium [Pisanelli 2009]
- 3-deoxy-3-fluoro-beta-D-glucose + H2O2 -> ? (slow substrate); Phanerodontia chrysosporium, Phanerodontia chrysosporium K-3 [Hassan 2013]
- 3-deoxy-D-glucose + O2 -> 2-keto-3-deoxy-D-glucose + H2O2; Trametes ochracea [Leitner 2001]
- 3-deoxy-D-glucose + O2 -> 2-keto-3-deoxy-D-glucose + H2O2 (96% relative activity to D-glucose); Phanerochaete gigantea [Giffhorn 2000]
- 3-O-methyl-D-glucose + O2 -> 2-keto-3-O-methyl-D-glucose + H2O2 (8.6% relative activity to D-glucose); Phanerodontia chrysosporium [Artolozaga 1997]
- 5-thioglucose + O2 -> 2-keto-5-thioglucose + H2O2 (24% relative activity to D-glucose); Trametes ochracea [Leitner 2001]
- 5-thioglucose + O2 -> 2-keto-5-thioglucose + H2O2 (30% relative activity to D-glucose); Phanerodontia chrysosporium [Artolozaga 1997]
- 6-deoxy-D-glucose + O2 -> 2-keto-6-deoxy-D-glucose + H2O2; Basidiomycota, Phanerodontia chrysosporium, Trametes ochracea [Izumi 1990a, Giffhorn 2000, Leitner 2001]
- 6-deoxy-D-glucose + O2 -> 2-keto-6-deoxy-D-glucose + H2O2 (15% relative activity to D-glucose); Phanerochaete gigantea [Giffhorn 2000]
- 6-deoxy-D-glucose + O2 -> 2-keto-6-deoxy-D-glucose + H2O2 (73% relative activity to D-glucose); Phanerodontia chrysosporium [Volc 1988, Eriksson 1986]
- 6-deoxy-D-glucose + O2 -> 2-keto-6-deoxy-D-glucose + H2O2 (76% relative activity to D-glucose); Phanerodontia chrysosporium [Artolozaga 1997]
- allose + O2 -> ? (38% relative activity to D-glucose); Trametes ochracea [Leitner 2001]
- alpha-D-glucose + O2 -> 2-dehydro-D-glucose + H2O2; Trametes versicolor, Phanerodontia chrysosporium [Taguchi 1985, Artolozaga 1997]
- alpha-D-melibiose + O2 -> ? + H2O2; Phlebiopsis gigantea, Todus multicolor [Giffhorn 2000]
- alpha-D-melibiose + O2 -> ? + H2O2 (1.9% relative activity to D-glucose); Phlebiopsis gigantea [Danneel 1993]
- beta-D-galactose + O2 -> 2-dehydro-D-galactose + H2O2 (poor substrate); Trametes ochracea [Spadiut 2010a]
- beta-D-glucose + O2 <=> beta-2-dehydro-D-glucose + H2O2; Trametes versicolor, Phanerodontia chrysosporium [Taguchi 1985, Artolozaga 1997]
- cellobiose + O2 -> 2-dehydrocellobiose + H2O2 (17.8% activity compared to D-glucose); Irpex lacteus [Ai 2014]
- D-allose + O2 -> ?; Phlebiopsis gigantea [Bastian 2005, Bannwarth 2006]
- D-arabinose + O2 -> ? (1.87% of the activity with D-glucose); Tricholoma matsutake [Takakura 2003]
- D-cellobiose + O2 -> ? (17% of the activity with D-glucose); Phanerodontia chrysosporium, Phanerodontia chrysosporium BKM-F-1767 [de Koker 2004]
- D-cellobiose + O2 -> ? (selectivity of pyranose 2-oxidase-based biosensor system for different sugar substrates analyzed); Trametes ochracea [Tasca 2007]
- D-fructose + O2 -> 2-dehydro-D-fructose + H2O2; Aspergillus nidulans [Pisanelli 2012]
- D-fructose + O2 -> 2-dehydro-D-fructose + H2O2 (12.4% activity compared to D-glucose); Irpex lacteus [Ai 2014]
- D-fructose + O2 -> ? + H2O2; Phanerodontia chrysosporium [Pisanelli 2009]
- D-fructose + O2 -> ? + H2O2 (6.5% relative activity to D-glucose); Phanerodontia chrysosporium [Artolozaga 1997]
- D-fucono-1,5-lactone + O2 -> 2-keto-D-gluconate + D-araboascorbate + H2O2; Basidiomycota, Phanerodontia chrysosporium, Polyporus obtusus [Izumi 1990a, Volc 1988, Eriksson 1986, Janssen 1975, Ruelius 1968, Janssen 1968]
- D-fucose + O2 -> ?; Trametes ochracea [Leitner 2001]
- D-fucose + O2 -> ? (2.9% relative activity to D-glucose); Phlebiopsis gigantea [Danneel 1993]
- D-fucose + O2 -> ? (selectivity of pyranose 2-oxidase-based biosensor system for different sugar substrates analyzed); Trametes ochracea [Tasca 2007]
- D-galactose + 1,4-benzoquinone -> 2-dehydro-D-galactose + 1,4-hydroquinone; Trametes ochracea, Phanerodontia chrysosporium, Pseudarthrobacter siccitolerans, Pseudarthrobacter siccitolerans 4J27 [Spadiut 2009a, Salaheddin 2009, Spadiut 2009b, Spadiut 2009c, Pisanelli 2009, Mendesa 2016]
- D-galactose + 1,4-benzoquinone -> 2-dehydro-D-galactose + hydroquinone; Trametes ochracea [Spadiut 2010a]
- D-galactose + 2,2'-azinobis(3-ethylbenzothiazoline-6-sulfonic acid) cation radical -> 2-dehydro-D-galactose + 2,2'-azinobis(3-ethylbenzothiazoline-6-sulfonic acid); Trametes ochracea [Salaheddin 2009]
- D-galactose + ferricenium hexafluorophosphate <=> 2-dehydro-D-galactose + ferrocenium hexafluorophosphate; Trametes ochracea [Spadiut 2009c]
- D-galactose + ferricenium ion <=> 2-dehydro-D-galactose + ferrocenium ion; Trametes ochracea [Spadiut 2009b]
- D-galactose + ferrocenium hexafluorophosphate -> 2-dehydro-D-galactose + ferrocene; Trametes ochracea [Spadiut 2010a]
- D-galactose + O2 -> 2-dehydro-D-galactose + H2O2; Trametes versicolor, Phanerodontia chrysosporium, Mazzaella flaccida, Mucidula mucida, Phlebiopsis gigantea, Trametes ochracea, Lyophyllum shimeji, Aspergillus nidulans, Aspergillus oryzae, Pseudarthrobacter siccitolerans, Pseudarthrobacter siccitolerans 4J27 [Volc 1988, Giffhorn 2000, Spadiut 2009a, Salaheddin 2009, Spadiut 2009b, Spadiut 2009c, Pisanelli 2009, Pitsawong 2010, Salaheddin 2010, Pisanelli 2012, Tan 2014, Mendesa 2016]
- D-galactose + O2 -> 2-dehydro-D-galactose + H2O2 (0.9% relative activity to D-glucose); Trametes versicolor [Machida 1984]
- D-galactose + O2 -> 2-dehydro-D-galactose + H2O2 (38.8% activity compared to D-glucose); Irpex lacteus, Irpex lacteus dft-1 [Ai 2014]
- D-galactose + O2 -> 2-dehydro-D-galactose + H2O2 (4% relative activity to D-glucose); Phanerodontia chrysosporium [Artolozaga 1997]
- D-galactose + O2 -> 2-dehydro-D-galactose + H2O2 (5% relative activity to D-glucose); Phanerodontia chrysosporium [Volc 1988, Eriksson 1986]
- D-galactose + O2 -> 2-dehydro-D-galactose + H2O2 (5.7% relative activity to D-glucose); Trametes ochracea [Leitner 2001]
- D-galactose + O2 -> 2-dehydro-D-galactose + H2O2 (7.7% relative activity to D-glucose); Phlebiopsis gigantea [Danneel 1993]
- D-galactose + O2 -> 2-dehydro-D-galactose + H2O2 (8.5% relative activity to D-glucose); Phlebiopsis gigantea [Schaefer 1996]
- D-galactose + O2 -> 2-dehydro-D-galactose + H2O2 (His-tagged recombinant wild type enzyme strongly prefers D-glucose to D-galactose as its substrate); Trametes ochracea [Spadiut 2010b]
- D-galactose + O2 -> ?; Phlebiopsis gigantea [Bastian 2005, Bannwarth 2006]
- D-galactose + O2 -> ? (5.41% of the activity with D-glucose); Tricholoma matsutake [Takakura 2003]
- D-galactose + O2 -> ? (selectivity of pyranose 2-oxidase-based biosensor system for different sugar substrates analyzed); Trametes ochracea [Tasca 2007]
- D-glucono-1,5-lactone + 3-methyl-2-benzothiazolinone hydrazone -> 2-dehydro-D-glucono-1,5-lactone; Phanerodontia chrysosporium, Phanerodontia chrysosporium K-3 [Olsson 1991]
- D-glucono-1,5-lactone + O2 -> 2-dehydro-D-glucono-1,5-lactone + H2O2 (107% activity compared to D-glucose); Irpex lacteus [Ai 2014]
- D-glucono-1,5-lactone + O2 -> ? (68% of the activity with D-glucose); Phanerodontia chrysosporium, Phanerodontia chrysosporium BKM-F-1767 [de Koker 2004]
- D-gluconolactone + O2 -> ? + H2O2; Polyporus obtusus [Volc 1988]
- D-gluconolactone + O2 -> ? + H2O2 (1.5% relative activity to D-glucose); Phlebiopsis gigantea [Danneel 1993]
- D-gluconolactone + O2 -> ? + H2O2 (14% relative activity to D-glucose, two main products, i.e., 2-ketogluconic acid and araboascorbic acid are formed); Polyporus obtusus [Janssen 1968]
- D-gluconolactone + O2 -> ? + H2O2 (44% relative activity to D-glucose); Phanerodontia chrysosporium [Artolozaga 1997]
- D-gluconolactone + O2 -> ? + H2O2 (60% relative activity to D-glucose); Phanerodontia chrysosporium [Volc 1988, Eriksson 1986]
- D-gluconolactone + O2 -> ? + H2O2 (64% relative activity to D-glucose); Trametes ochracea [Leitner 2001]
- D-gluconolactone + O2 -> ? + H2O2 (activity about 10% that of D-glucose); Basidiomycota [Izumi 1990a]
- D-glucose + 1,4-benzoquinone -> 2-dehydro-D-glucose + 1,4-hydroquinone; Trametes ochracea, Trametes ochracea MB 49, Phanerodontia chrysosporium, Lyophyllum shimeji, Pseudarthrobacter siccitolerans [Van Hecke 2009, Spadiut 2009a, Salaheddin 2009, Spadiut 2009b, Spadiut 2009c, Pisanelli 2009, Salaheddin 2010, Brugger 2016, Brugger 2014, Mendesa 2016]
- D-glucose + 1,4-benzoquinone -> 2-dehydro-D-glucose + hydroquinone; Trametes ochracea [Abrera 2020]
- D-glucose + 1,4-benzoquinone -> 2-dehydro-D-glucose + hydroquinone (1,4-benzoquinone is a physiologically relevant alternative electron acceptor in the oxidative half-reaction); Trametes ochracea [Spadiut 2010a]
- D-glucose + 1,4-benzoquinone -> ?; Aspergillus nidulans, Aspergillus oryzae [Pisanelli 2012]
- D-glucose + 2,2'-azinobis(3-ethylbenzothiazoline-6-sulfonic acid) -> 2-dehydro-D-glucose + ?; Irpex lacteus [Ai 2014]
- D-glucose + 2,2'-azinobis(3-ethylbenzothiazoline-6-sulfonic acid) cation radical -> 2-dehydro-D-glucose + 2,2'-azinobis(3-ethylbenzothiazoline-6-sulfonic acid); Trametes ochracea, Trametes ochracea MB 49 [Van Hecke 2009, Salaheddin 2009]
- D-glucose + 2,6-dichloroindophenol -> 2-dehydro-D-glucose + ?; Lyophyllum shimeji [Salaheddin 2010]
- D-glucose + 2,6-dichloroindophenol -> ?; Aspergillus nidulans [Pisanelli 2012]

References:
[Izumi 1990a] Izumi, Y.; Furuya, Y.; Yamada, H. Purification and properties of pyranose oxidase from Basidiomycetous fungus No. 52 (1990), Agric. Biol. Chem., 54, 1393-1399.
[Izumi 1990b] Izumi, Y.; Furuya, Y.; Yamada, H. Isolation of a new pyranose oxidase producing Basidiomycete (1990), Agric. Biol. Chem., 54, 799-801.
[Volc 1988] Volc, J.; Eriksson, K.E. Pyranose 2-oxidase from Phanerochaete chrysosporium (1988), Methods Enzymol., 161, 316-322.
[Eriksson 1986] Eriksson, K.E.; Pettersson, B.; Volc, J.; Musilik, V. Formation and partial characterization of glucose-2-oxidase, a H2O2 producing enzyme in Phanerochaete chrysosporium (1986), Appl. Microbiol. Biotechnol., 23, 257-262.
[Taguchi 1985] Taguchi, T.; Ohwaki, K.; Okuda, J. Glucose 2-oxidase (Coriolus versicolor) and its application to D-glucose colorimetry (1985), J. Appl. Biochem., 7, 289-295.
[Machida 1984] Machida, Y.; Nakanishi, T. Purification and properties of pyranose oxidase from Coriolus versicolor (1984), Agric. Biol. Chem., 48, 2463-2470.
[Janssen 1975] Janssen, F.W.; Ruelius, H.W. Pyranose oxidase from Polyporus obtusus (1975), Methods Enzymol., 41B, 170-173.
[Ruelius 1968] Ruelius, H.W.; Kerwin, R.M.; Janssen, F.W. Carbohydrate oxidase, a novel enzyme from Polyporus obtusus. I. Isolation and purification (1968), Biochim. Biophys. Acta, 167, 493-500.
[Janssen 1968] Janssen, F.W.; Ruelius, H.W. Carbohydrate oxidase, a novel enzyme from Polyporus obtusus. II. Specificity and characterization of reaction products (1968), Biochim. Biophys. Acta, 167, 501-510.
[Shaked Z.; Wolfe 1988] Shaked Z.; Wolfe, S. Stabilization of pyranose 2-oxidase and catalase by chemical modification (1988), Methods Enzymol., 137, 599-615.
[Danneel 1993] Danneel, H.J.; Rossner, E.; Zeeck, A.; Giffhorn, F. Purification and characterization of a pyranose oxidase from the basidiomycete Peniophora gigantea and chemical analyses of its reaction products (1993), Eur. J. Biochem., 214, 795-802.
[Artolozaga 1997] Artolozaga, M.J.; Kubatova, E.; Volc, J.; Kalisz, H.M. Pyranose 2-oxidase from Phanerochaete chrysosporium - further biochemical characterization (1997), Appl. Microbiol. Biotechnol., 47, 508-514.
[Giffhorn 2000] Giffhorn, F. Fungal pyranose oxidases: occurrence, properties and biotechnical applications in carbohydrate chemistry (2000), Appl. Microbiol. Biotechnol., 54, 727-740.
[Schaefer 1996] Schaefer, A.; Bieg, S.; Huwig, A.; Kohring, G.W.; Giffhorn, F. Purification by immunoaffinity chromatography, characterization, and structural analysis of a thermostable pyranose oxidase from the white rot fungus Phlebiopsis gigantea (1996), Appl. Environ. Microbiol., 62, 2586-2592.
[Leitner 2001] Leitner, C.; Volc, J.; Haltrich, D. Purification and characterization of pyranose oxidase from the white rot fungus Trametes multicolor (2001), Appl. Environ. Microbiol., 67, 3636-3644.
[Halada 2003] Halada, P.; Leitner, C.; Sedmera, P.; Haltrich, D.; Volc, J. Identification of the covalent flavin adenine dinucleotide-binding region in pyranose 2-oxidase from Trametes multicolor (2003), Anal. Biochem., 314, 235-242.
[de Koker 2004] de Koker, T.H.; Mozuch, M.D.; Cullen, D.; Gaskell, J.; Kersten, P.J. Isolation and purification of pyranose 2-oxidase from and characterization of gene structure and regulation (2004), Appl. Environ. Microbiol., 70, 5794-5800.
[Bastian 2005] Bastian, S.; Rekowski, M.J.; Witte, K.; Heckmann-Pohl, D.M.; Giffhorn, F. Engineering of pyranose 2-oxidase from Peniophora gigantea towards improved thermostability and catalytic efficiency (2005), Appl. Microbiol. Biotechnol., 67, 654-663.
[Bannwarth 2004] Bannwarth, M.; Bastian, S.; Heckmann-Pohl, D.; Giffhorn, F.; Schulz, G.E. Crystal structure of pyranose 2-oxidase from the white-rot fungus Peniophora sp (2004), Biochemistry, 43, 11683-11690.
[Takakura 2003] Takakura, Y.; Kuwata, S. Purification, characterization, and molecular cloning of a pyranose oxidase from the fruit body of the basidiomycete,Tricholoma matsutake (2003), Biosci. Biotechnol. Biochem., 67, 2598-2607.
[Hallberg 2004] Hallberg, B.M.; Leitner, C.; Haltrich, D.; Divne, C. Crystal structure of the 270 kDa homotetrameric lignin-degrading enzyme pyranose 2-oxidase (2004), J. Mol. Biol., 341, 781-796.
[Costa-Ferreira 2003] Costa-Ferreira, M.; Couto, A. High ionic strength tolerance of pyranose oxidase from Trametes versicolor and its purification (2003), Proc. Biochem., 38, 1019-1023.
[Bannwarth 2006] Bannwarth, M.; Heckmann-Pohl, D.; Bastian, S.; Giffhorn, F.; Schulz, G.E. Reaction geometry and thermostable variant of pyranose 2-oxidase from the white-rot fungus Peniophora sp (2006), Biochemistry, 45, 6587-6595.
[Kujawa 2006] Kujawa, M.; Ebner, H.; Leitner, C.; Hallberg, B.M.; Prongjit, M.; Sucharitakul, J.; Ludwig, R.; Rudsander, U.; Peterbauer, C.; Chaiyen, P.; Haltrich, D.; Divne, C. Structural basis for substrate binding and regioselective oxidation of monosaccharides at C3 by pyranose 2-oxidase (2006), J. Biol. Chem., 281, 35104-35115.
[Tasca 2007] Tasca, F.; Timur, S.; Ludwig, R.; Haltrich, D.; Volc, J.; Antiochia, R.; Gorton, L. Amperometric biosensors for detection of sugars based on the electrical wiring of different pyranose oxidases and pyranose dehydrogenases with osmium redox polymer on graphite electrodes (2007), Electroanalysis, 19, 294-302.
[Maresova 2007] Maresova, H.; Palyzova, A.; Kyslik, P. The C-terminal region controls correct folding of genus Trametes pyranose 2-oxidases (2007), J. Biotechnol., 130, 229-235.
[Sukyai 2008] Sukyai, P.; Rezic, T.; Lorenz, C.; Mueangtoom, K.; Lorenz, W.; Haltrich, D.; Ludwig, R. Comparing soluble and co-immobilized catalysts for 2-ketoaldose production by pyranose 2-oxidase and auxiliary enzymes (2008), J. Biotechnol., 135, 281-290.
[Rungsrisuriyachai 2009] Rungsrisuriyachai, K.; Gadda, G. A pH switch affects the steady-state kinetic mechanism of pyranose 2-oxidase from Trametes ochracea (2009), Arch. Biochem. Biophys., 483, 10-15.
[Prongjit 2009] Prongjit, M.; Sucharitakul, J.; Wongnate, T.; Haltrich, D.; Chaiyen, P. Kinetic mechanism of pyranose 2-oxidase from trametes multicolor (2009), Biochemistry, 48, 4170-4180.
[Van Hecke 2009] Van Hecke, W.; Salaheddin, C.; Ludwig, R.; Dewulf, J.; Haltrich, D.; Van Langenhove, H. Biocatalytic cascade oxidation using laccase for pyranose 2-oxidase regeneration (2009), Biores. Technol., 100, 5566-5573.
[Spadiut 2009a] Spadiut, O.; Radakovits, K.; Pisanelli, I.; Salaheddin, C.; Yamabhai, M.; Tan, T.C.; Divne, C.; Haltrich, D. A thermostable triple mutant of pyranose 2-oxidase from Trametes multicolor with improved properties for biotechnological applications (2009), Biotechnol. J., 4, 525-534.
[Salaheddin 2009] Salaheddin, C.; Spadiut, O.; Ludwig, R.; Tan, T.C.; Divne, C.; Haltrich, D.; Peterbauer, C. Probing active-site residues of pyranose 2-oxidase from Trametes multicolor by semi-rational protein design (2009), Biotechnol. J., 4, 535-543.
[Dietrich 2009] Dietrich, D.; Crooks, C. Gene cloning and heterologous expression of pyranose 2-oxidase from the brown-rot fungus, Gloeophyllum trabeum (2009), Biotechnol. Lett., 31, 1223-1228.
[Spadiut 2009b] Spadiut, O.; Leitner, C.; Salaheddin, C.; Varga, B.; Vertessy, B.G.; Tan, T.C.; Divne, C.; Haltrich, D. Improving thermostability and catalytic activity of pyranose 2-oxidase from Trametes multicolor by rational and semi-rational design (2009), FEBS J., 276, 776-792.
[Spadiut 2009c] Spadiut, O.; Pisanelli, I.; Maischberger, T.; Peterbauer, C.; Gorton, L.; Chaiyen, P.; Haltrich, D. Engineering of pyranose 2-oxidase: improvement for biofuel cell and food applications through semi-rational protein design (2009), J. Biotechnol., 139, 250-257.
[Pisanelli 2009] Pisanelli, I.; Kujawa, M.; Spadiut, O.; Kittl, R.; Halada, P.; Volc, J.; Mozuch, M.D.; Kersten, P.; Haltrich, D.; Peterbauer, C. Pyranose 2-oxidase from Phanerochaete chrysosporium--expression in E. coli and biochemical characterization (2009), J. Biotechnol., 142, 97-106.
[Pazarlioglu 2009] Pazarlioglu, N.K.; Akkaya, A.; Tahsinsoy, D. Pyranose 2-oxidase (P2O): production from trametes versicolor in stirred tank reactor and its partial characterization (2009), Prep. Biochem. Biotechnol., 39, 32-45.
[Karmali 2010] Karmali, A.; Coelho, J. Bioconversion of D-glucose into D-glucosone by glucose 2-oxidase from Coriolus versicolor at moderate pressures (2010), Appl. Biochem. Biotechnol., 163, 906-917.
[Sucharitakul 2010] Sucharitakul, J.; Wongnate, T.; Chaiyen, P. Kinetic isotope effects on the noncovalent flavin mutant protein of pyranose 2-oxidase reveal insights into the flavin reduction mechanism (2010), Biochemistry, 49, 3753-3765.
[Odaci 2010] Odaci, D.; Telefoncu, A.; Timur, S. Maltose biosensing based on co-immobilization of alpha-glucosidase and pyranose oxidase (2010), Bioelectrochemistry, 79, 108-113.
[Spadiut 2010a] Spadiut, O.; Tan, T.C.; Pisanelli, I.; Haltrich, D.; Divne, C. Importance of the gating segment in the substrate-recognition loop of pyranose 2-oxidase (2010), FEBS J., 277, 2892-2909.
[Spadiut 2010b] Spadiut, O.; Nguyen, T.T.; Haltrich, D. Thermostable variants of pyranose 2-oxidase showing altered substrate selectivity for glucose and galactose (2010), J. Agric. Food Chem., 58, 3465-3471.
[Pitsawong 2010] Pitsawong, W.; Sucharitakul, J.; Prongjit, M.; Tan, T.C.; Spadiut, O.; Haltrich, D.; Divne, C.; Chaiyen, P. A conserved active-site threonine is important for both sugar and flavin oxidations of pyranose 2-oxidase (2010), J. Biol. Chem., 285, 9697-9705.
[Tan 2010] Tan, T.C.; Pitsawong, W.; Wongnate, T.; Spadiut, O.; Haltrich, D.; Chaiyen, P.; Divne, C. H-bonding and positive charge at the N5/O4 locus are critical for covalent flavin attachment in trametes pyranose 2-oxidase (2010), J. Mol. Biol., 402, 578-594.
[Salaheddin 2010] Salaheddin, C.; Takakura, Y.; Tsunashima, M.; Stranzinger, B.; Spadiut, O.; Yamabhai, M.; Peterbauer, C.K.; Haltrich, D. Characterisation of recombinant pyranose oxidase from the cultivated mycorrhizal basidiomycete Lyophyllum shimeji (hon-shimeji) (2010), Microb. Cell Fact., 9, 57.
[Koths 1992] Koths, K.; Halenbeck, R.; Moreland, M. Synthesis of the antibiotic cortalcerone from D-glucose using pyranose 2-oxidase and a novel fungal enzyme, aldos-2-ulose dehydratase (1992), Carbohydr. Res., 232, 59-75.
[Pisanelli 2012] Pisanelli, I.; Wuehrer, P.; Reyes-Dominguez, Y.; Spadiut, O.; Haltrich, D.; Peterbauer, C. Heterologous expression and biochemical characterization of novel pyranose 2-oxidases from the ascomycetes Aspergillus nidulans and Aspergillus oryzae (2012), Appl. Microbiol. Biotechnol., 93, 1157-1166.
[Prongjit 2013] Prongjit, M.; Sucharitakul, J.; Palfey, B.A.; Chaiyen, P. Oxidation mode of pyranose 2-oxidase is controlled by pH (2013), Biochemistry, 52, 1437-1445.
[Wongnate 2011] Wongnate, T.; Sucharitakul, J.; Chaiyen, P. Identification of a catalytic base for sugar oxidation in the pyranose 2-oxidase reaction (2011), ChemBioChem, 12, 2577-2586.
[Wongnate 2013] Wongnate, T.; Chaiyen, P. The substrate oxidation mechanism of pyranose 2-oxidase and other related enzymes in the glucose-methanol-choline superfamily (2013), FEBS J., 280, 3009-3027.
[Decamps 2012] Decamps, K.; Joye, I.; Haltrich, D.; Nicolas, J.; Courtin, C.; Delcour, J. Biochemical characteristics of Trametes multicolor pyranose oxidase and Aspergillus niger glucose oxidase and implications for their functionality in wheat flour dough (2012), Food Chem., 131, 1485-1492.
[Tan 2011] Tan, T.C.; Haltrich, D.; Divne, C. Regioselective control of beta-D-glucose oxidation by pyranose 2-oxidase is intimately coupled to conformational degeneracy (2011), J. Mol. Biol., 409, 588-600.
[Taniguchi 2012] Taniguchi, S.; Chosrowjan, H.; Wongnate, T.; Sucharitakul, J.; Chaiyen, P.; Tanaka, F. Ultrafast fluorescence dynamics of flavin adenine dinucleotide in pyranose 2-oxidases variants and their complexes with acetate: conformational heterogeneity with different dielectric constants (2012), J. Photochem. Photobiol. A, 245, 33-42.
[Kim 2017a] Kim, J.H.; Hong, S.G.; Wee, Y.; Hu, S.; Kwon, Y.; Ha, S.; Kim, J. Enzyme precipitate coating of pyranose oxidase on carbon nanotubes and their electrochemical applications (2017), Biosens. Bioelectron., 87, 365-372.
[Hassan 2013] Hassan, N.; Tan, T.C.; Spadiut, O.; Pisanelli, I.; Fusco, L.; Haltrich, D.; Peterbauer, C.K.; Divne, C. Crystal structures of Phanerochaete chrysosporium pyranose 2-oxidase suggest that the N-terminus acts as a propeptide that assists in homotetramer assembly (2013), FEBS Open Bio, 3, 496-504.
[Decamps 2014] Decamps, K.; Gryp, G.; Joye, I.J.; Courtin, C.M.; Delcour, J.A. Impact of pyranose oxidase from Trametes multicolor, glucose oxidase from Aspergillus niger and hydrogen peroxide on protein agglomeration in wheat flour gluten-starch separation (2014), Food Chem., 148, 235-239.
[Decamps 2013] Decamps, K.; Joye, I.J.; Rakotozafy, L.; Nicolas, J.; Courtin, C.M.; Delcour, J.A. The bread dough stability improving effect of pyranose oxidase from Trametes multicolor and glucose oxidase from Aspergillus niger: unraveling the molecular mechanism (2013), J. Agric. Food Chem., 61, 7848-7854.
[Lugsanangarm 2015] Lugsanangarm, K.; Nueangaudom, A.; Kokpol, S.; Pianwanit, S.; Nunthaboot, N.; Tanaka, F.; Taniguchi, S.; Chosrowjan, H. Heterogeneous subunit structures in the pyranose 2-oxidase homotetramer revealed by theoretical analysis of the rates of photoinduced electron transfer from a tryptophan to the excited flavin (2015), J. Photochem. Photobiol. A, 306, 469-476.
[Noorbatcha 2014] Noorbatcha, I.; Harithuddin, A.; Salleh, H. Homology modeling of pyranose 2-oxidase from Phanerochaete chrysosporium (2014), J. Pure Appl. Microbiol., 8, 859-863.
[Brugger 2016] Brugger, D.; Suetzl, L.; Zahma, K.; Haltrich, D.; Peterbauer, C.K.; Stoica, L. Electrochemical characterization of the pyranose 2-oxidase variant N593C shows a complete loss of the oxidase function with full preservation of substrate (dehydrogenase) activity (2016), Phys. Chem. Chem. Phys., 18, 32072-32077.
[Halada 2016] Halada, P.; Brugger, D.; Volc, J.; Peterbauer, C.K.; Leitner, C.; Haltrich, D. Oxidation of Phe454 in the gating segment inactivates Trametes multicolor pyranose oxidase during substrate turnover (2016), PLoS ONE, 11, e0148108.
[Brugger 2014] Brugger, D.; Krondorfer, I.; Shelswell, C.; Huber-Dittes, B.; Haltrich, D.; Peterbauer, C.K. Engineering pyranose 2-oxidase for modified oxygen reactivity (2014), PLoS ONE, 9, e109242.
[Tan 2014] Tan, T.C.; Spadiut, O.; Gandini, R.; Haltrich, D.; Divne, C. Structural basis for binding of fluorinated glucose and galactose to Trametes multicolor pyranose 2-oxidase variants with improved galactose conversion (2014), PLoS ONE, 9, e86736.
[Ai 2014] Ai, M.; Wang, F.; Zhang, Y.; Huang, F. Purification of pyranose oxidase from the white rot fungus Irpex lacteus and its cooperation with laccase in lignin degradation (2014), Process Biochem., 49, 2191-2198.
[Mendesa 2016] Mendesa, S.; Banhaa, C.; Madeiraa, J.; Santosa, M.; Mirandaa, V.; Manzanerab, M.; Venturaa, M.R.; van Berkel,W.J.H.; Martinsa, L.O. Characterization of a bacterial pyranose 2-oxidase from Arthrobactersiccitolerans (2016), J. Mol. Catal. B, 133, s34-S43.
[Volc 1996] Volc, J.; Kubatova, E.; Daniel, G.; Prikrylova, V. Only C-2 specific glucose oxidase activity is expressed in ligninolytic cultures of the white rot fungus Phanerochaete chrysosporium (1996), Arch. Microbiol., 165, 421-424 .
[Olsson 1991] Olsson, L.; Mandenius, C.F.; Kubatova, E.; Volc, J. Immobilization of pyranose oxidase (Phanerochaete chrysosporium) characterization of the enzymic properties (1991), Enzyme Microb. Technol., 13, 755-759 .
[Li 2018] Li, M.; Deng, H.; Ma, R.; Luo, H.; Yao, B.; Su, X. Biochemical and mutational analyses of a Trametes pyranose oxidase and comparison of its mutants in breadmaking (2018), AMB Express, 8, 38 .
[Abrera 2020] Abrera, A.; Chang, H.; Kracher, D.; Ludwig, R.; Haltrich, D. Characterization of pyranose oxidase variants for bioelectrocatalytic applications (2020), Biochim. Biophys. Acta, 1868, 140335 .
[Kim 2017b] Kim, J.; Hong, S.; Wee, Y.; Hu, S.; Kwon, Y.; Ha, S.; Kim, J. Enzyme precipitate coating of pyranose oxidase on carbon nanotubes and their electrochemical applications (2017), Biosens. Bioelectron., 87, 365-372 .